Progesterone
Capra hircus, Comparative Toxicogenomics Database, MeSH D011374

Progesterone results in increased degradation of protein:
- CYBA, NCF1 (PMID 21551343)

Progesterone results in increased expression of mRNA:
- IL18 (PMID 22226936)

Progesterone results in increased secretion of protein:
- IL18 (PMID 22226936)

Interactions in context:
- [Progesterone co-treated with Testosterone] results in increased expression of IL18 mRNA (PMID 22226936)
- [Progesterone co-treated with Testosterone] results in increased secretion of IL18 protein (PMID 22226936)
